MNXR115783: coenzyme F420 hydrogenase

Reaction: H2 + an oxidized factor 420 = a reduced factor 420
Not balanced or not checked.
Compounds:
- H2 (MNXM1108018; chebi:18276), H2, charge 0, SMILES [H][H]
- an oxidized factor 420 (MNXM737667; metacycM:Oxidized-Factor-F420), C19H20N3O11P*, charge -1, SMILES [*]C(=O)[C@H](C)OP(=O)([O-])OC[C@@H](O)[C@@H](O)[C@@H](O)CN1C2=CC(O)=CC=C2C=C2C(=O)NC(=O)N=C21
- a reduced factor 420 (MNXM5291; metacycM:Reduced-Factor-F420), C19H22N3O11P*, charge -1, SMILES [*]C(=O)[C@H](C)OP(=O)([O-])OC[C@@H](O)[C@@H](O)[C@@H](O)CN1C2=CC(O)=CC=C2CC2=C1NC(=O)NC2=O
EC numbers: 1.12.98.1 (coenzyme F420 hydrogenase)

The same reaction in each source database:
- MetaCyc COENZYME-F420-HYDROGENASE-RXN: an oxidized factor 420 + H2 => a reduced factor 420
- ModelSEED rxn46893: H+ + H2 + Oxidized-Factor-F420 = Reduced-Factor-F420
